hsa-miR-4502
Homo sapiens, miRTarBase

Content: experimentally tested microRNA to target interactions; genes are those of the organism named

Weak evidence from HITS-CLIP, PMID 19536157 (9):
- LINC03040 (long independently transcribed non-coding RNA 3040)
- LSM10 (LSM10, U7 small nuclear RNA associated)
- NUDT7 (nudix hydrolase 7)
- PDIA3 (protein disulfide isomerase family A member 3)
- SCAND3 (SCAN domain containing 3)
- SMAD2 (SMAD family member 2)
- SMC2 (structural maintenance of chromosomes 2)
- STAC (SH3 and cysteine rich domain)
- VPS53 (VPS53 subunit of GARP complex)

Weak evidence from HITS-CLIP, PMID 23313552 (1):
ZNF544

Weak evidence from HITS-CLIP, PMID 23824327 (11):
- RCAN3 (regulator of calcineurin 3)
- FPR1 (formyl peptide receptor 1)
- TENM3 (teneurin transmembrane protein 3)
- ZNF85 (zinc finger protein 85)
- NDUFC2 (NADH:ubiquinone oxidoreductase subunit C2)
- MMP16 (matrix metallopeptidase 16)
- KPNA5 (karyopherin subunit alpha 5)
- RUSC2 (RUN and SH3 domain containing 2)
- COLEC12 (collectin subfamily member 12)
- ANKRD44 (ankyrin repeat domain 44)
- PRP4K (pre-mRNA processing factor kinase PRP4K)

Weak evidence from PAR-CLIP, PMID 20371350 (7):
DDX21, RIMBP3C, SMC1A, ZFP69B, ZNF480, ZNF616, ZNF708

Weak evidence from PAR-CLIP, PMID 21572407 (4):
INTS2, MFAP3, PLPP3, SYNCRIP

Weak evidence from PAR-CLIP, PMID 22012620 (7):
ZNF853, ZBED2, ZNF675, PDE4D, TMEM200C, SAP30L, ARL13B

Weak evidence from PAR-CLIP, PMID 22100165 (4):
- CHST15 (carbohydrate sulfotransferase 15)
- SLC10A3 (solute carrier family 10 member 3)
- STARD5 (StAR related lipid transfer domain containing 5)
- UBL3 (ubiquitin like 3)

Weak evidence from PAR-CLIP, PMID 23446348 (9):
SLC37A4, UBA6, FZD9, H3C2, PPP6C, BNIP2, PPWD1, TRIQK, XPNPEP2

Weak evidence from PAR-CLIP, PMID 23592263 (5):
BCL2L11 LPP SCD SMYD1 UQCRH

Weak evidence from PAR-CLIP, PMID 26701625 (1):
- RBM33 (RNA binding motif protein 33)

Weak evidence from PAR-CLIP, PMID 27292025 (4):
STC2 MBD5 MTMR9 CTDSP2
